MOCO_RNA_motif regulon
Tolumonas auensis DSM 9187, RegPrecise 3

Biological process: Molybdopterin biosynthesis
Effector: Molybdenum
Regulator family: RF01055
Regulog: MOCO_RNA_motif - Psychromonadaceae/Aeromonadales
Regulator type: RNA regulatory element
Size: 6 genes in 1 operons
Method: comparative genomics reconstruction; positions are relative to the first gene's start codon

Regulated operons:
- moaA-mobA-moaB-moaC-moaD-moaE. Element: CGAAAAAACAACACA... at -90 (score 94). Genes: moaA (Tola_1760): Molybdenum cofactor biosynthesis protein MoaA; mobA (Tola_1759): Molybdopterin-guanine dinucleotide biosynthesis protein A; moaB (Tola_1758): Molybdenum cofactor biosynthesis protein MoaB; moaC (Tola_1757): Molybdenum cofactor biosynthesis protein MoaC; moaD (Tola_1756): Molybdenum cofactor biosynthesis protein MoaD; moaE (Tola_1755): Molybdenum cofactor biosynthesis protein MoaE.
